4',7,8-trihydroxyflavone + S-adenosyl-L-methionine = 4',7-dihydroxy-8-methoxyflavone + S-adenosyl-L-homocysteine + H(+)
Rhea reaction RHEA:73135

Left side:
- 4',7,8-trihydroxyflavone [4',8-dihydroxyflavone-7-olate]: CHEBI:192709; formula C15H9O5, charge -1; SMILES O=c1cc(-c2ccc(O)cc2)oc2c(O)c([O-])ccc12
- S-adenosyl-L-methionine [S-adenosyl-L-methionine zwitterion]: CHEBI:59789; formula C15H23N6O5S, charge 1; SMILES C[S+](CC[C@H]([NH3+])C(=O)[O-])C[C@H]1O[C@@H](n2cnc3c(N)ncnc32)[C@H](O)[C@@H]1O
Right side:
- 4',7-dihydroxy-8-methoxyflavone [4'-hydroxy-8-methoxyflavone-7-olate]: CHEBI:192765; formula C16H11O5, charge -1; SMILES COc1c([O-])ccc2c(=O)cc(-c3cccc(O)c3)oc12
- S-adenosyl-L-homocysteine [S-adenosyl-L-homocysteine zwitterion]: CHEBI:57856; formula C14H20N6O5S, charge 0; SMILES Nc1ncnc2c1ncn2[C@@H]1O[C@H](CSCC[C@H]([NH3+])C(=O)[O-])[C@@H](O)[C@H]1O
- H(+) [hydron]: CHEBI:15378; formula H, charge 1; SMILES [H+]
Reaction SMILES (left to right): O=C1C=C(C2=CC=C(O)C=C2)OC2=C1C=CC([O-])=C2O.C[S+](CC[C@H]([NH3+])C(=O)[O-])C[C@H]1O[C@@H](N2C=NC3=C2N=CN=C3N)[C@H](O)[C@@H]1O>>COC1=C([O-])C=CC2=C1OC(C1=CC(O)=CC=C1)=CC2=O.NC1=NC=NC2=C1N=CN2[C@@H]1O[C@H](CSCC[C@H]([NH3+])C(=O)[O-])[C@@H](O)[C@H]1O.[H+]
Status: approved, chemically balanced.
Specific form of: an 8-hydroxyflavone + S-adenosyl-L-methionine = an 8-methoxyflavone + S-adenosyl-L-homocysteine + H(+) (RHEA:73495)

Enzymes curated in Swiss-Prot (3 proteins, 2 organisms):
- Mentha piperita (Peppermint) (Mentha aquatica x Mentha spicata): OMT2, 8-hydroxyquercetin 8-O-methyltransferase (Q6VMW0; physiological direction left-to-right; experimental; PMID:14697269)
- Ocimum basilicum (Sweet basil): PFOMT-1, Cation-dependent phenylpropanoid and flavonoid 8-O-methyltransferase 1 (S5DQS6; physiological direction left-to-right; experimental; PMID:23747095); F8OMT-1, Flavonoid 8-O-methyltransferase 1 (S5DWK8; physiological direction left-to-right; experimental; PMID:23747095)

Literature: PMID:14697269, PMID:23747095
